Phosphatidylethanolamine biosynthesis in Pseudomonas fluorescens (strain ATCC BAA-477 / NRRL B-23932 / Pf-5)

Class: Phospholipid metabolism

Sub-pathway: phosphatidylethanolamine from CDP-diacylglycerol
Step 2 of 2: Phosphatidylserine decarboxylase proenzyme, gene psd (PFL_0552), UniProt Q4KJ87, EC 4.1.1.65
  a 1,2-diacyl-sn-glycero-3-phospho-L-serine + H(+) = a 1,2-diacyl-sn-glycero-3-phosphoethanolamine + CO2 [RHEA:20828]
  Cofactors: pyruvate
  Location: Cell membrane; Peripheral membrane protein
  Evidence for the pathway: by sequence model
